Pathway figure: Canonical Class A G Protein Signaling Pathways - Schematic diagram depicting the major Class A canonical GPCR signaling transduction pathways
Paper: Intracellular GPCR modulators enable precision pharmacology. Brian E. Krumm, et al. NPJ Drug Discov. 2025 May 12;2(1). PMC12069105, F1
Automatic matches of the figure's words to Homo sapiens gene names (unchecked): GAST, GALNS, PAGR1, GNAO1, TNFSF14, LONP1, CXCL10, CXCL11, CXCL12, CXCL13, CXCL14, CXCL9, PF4, CXCL1, CXCL2, CXCL3, CXCL5, CXCL6, CXCL8, PPBP, GNAQ, GRK1, GRK4, GRK5, GRK6, GRK7, GRK2, GRK3, IGKV2D-19, RHO, RHOD, RHOA, RHOB, RHOC, AKT1, RAC1, RAC2, RAC3, RHOG, FZD4, NMUR1, LPAR3, LGR6, MRGPRX3, MRGPRX4, GPR151, OXER1, GPRC6A, MRGPRX1, VN1R17P, GPR166P, GRM1, GRM2, GRM3, GRM4, GRM5, GRM6, GRM7, GRM8, CASR, GABBR1, GABBR2, GPR156, GPR158, GPR179, GPRC5A, GPRC5B, GPRC5C, GPRC5D, HSPG2, PLCE1, PLCZ1, PLCB1, PLCB2, PLCB3, PLCB4, PLCD1, PLCD3, PLCD4, PLCG1, PLCG2, CAMP

Caption: Upon GPCR stimulation with extracellular ligand, Gαs coupled receptors activate adenylyl cyclase (AC) resulting in an increase of cAMP; GαI coupled receptors inhibit AC, and the subunits activate ERK pathway; GαQ coupled receptors activate phospholipase C (PLC) to produce inositol trisphosphate (IP3) and diacylglycerol (DAG), which in turn increases intracellular calcium concentration (Ca++); Gα12/13 coupled receptors activate small G protein RhoA GTPase. GPCR can also be phosphorylated by GRKs and in turn couple to β-arrestins resulting in desensitization and internalization. Upon liberation from heterotrimeric G protein complex, the βγ complex can in turn interact and regulate ion channels, PLC and PI3Ks. Figure was created with BioRender.com. Krumm, B. (2025) https://BioRender.com/x39b767
